Pathway figure: Influence of EVs on B cell development and activation
Paper: Extracellular vesicles in malignant and normal B lymphocyte growth and development. Kaitlyn E. Mayne, et al. Extracell Vesicles Circ Nucl Acids. 2025;6(4). PMC12809684, F1
Possible Homo sapiens genes, matched automatically to the figure's text: CD24, MSC, CD4, GC, PTEN, BCR

Caption: The influence of EVs on B cell development and activation. EVs (shown as small vesicles colored according to the donor cell) secreted by developing B cells can affect B cell homeostasis by transferring pro-apoptotic receptors to recipient B cells and can limit class-switching. In addition, EVs secreted by MSCs can limit B cell survival by downregulating PI3K signaling in bone marrow-derived or circulating B cells. EVs secreted by B cells can affect T cell activation directly via MHC-mediated presentation of peptide to T cells or via decorating FDC. Moreover, EVs released by Mast cells can promote antibody class-switching to IgE while T cell-derived EVs can upregulate PI3K pathway activation to increase secretion of IgG. EVs secreted by antibody-producing cells, such as plasma cells shown here, can neutralize Ag in circulation. Activation is indicated by arrowheads, and inhibition is indicated by perpendicular lines. Dashed lines indicate EV release from donor cells. Created in BioRender. Christian, S. (2025) https://BioRender.com/3607mjk. EVs: Extracellular vesicles; MSCs: mesenchymal stromal cells; PI3K: phosphoinositide 3-kinase; Akt: protein kinase B; MHC: major histocompatibility complex; FDC: follicular dendritic cell; Ag: antigen; BCR: B cell receptor; pro-BCR: pro-B cell receptor; GC B cell: germinal center B cell; PTEN: phosphatase and tensin homolog; Bim: Bcl-2-like protein 11
